A glycan

Properties
  Mass: 1041
  Composition: (Gal)2 (GalNAc)2 (LFuc)2

This glycan is (Gal)2 (GalNAc)2 (LFuc)2.
KEGG glycan G03017

Cross-references
  CCSD
  GlyTouCan: G36895GK
  JCGGDB: JCGG-STR009896
